Dimethylallyl diphosphate biosynthesis in Escherichia coli (strain K12 / MC4100 / BW2952)

Class: Isoprenoid biosynthesis

Sub-pathway: dimethylallyl diphosphate from (2E)-4-hydroxy-3-methylbutenyl diphosphate
Step 1 of 1: 4-hydroxy-3-methylbut-2-enyl diphosphate reductase, gene ispH (BWG_0027), UniProt C4ZPV5, EC 1.17.7.4
  isopentenyl diphosphate + 2 oxidized [2Fe-2S]-[ferredoxin] + H2O = (2E)-4-hydroxy-3-methylbut-2-enyl diphosphate + 2 reduced [2Fe-2S]-[ferredoxin] + 2 H(+) [RHEA:24488]
  dimethylallyl diphosphate + 2 oxidized [2Fe-2S]-[ferredoxin] + H2O = (2E)-4-hydroxy-3-methylbut-2-enyl diphosphate + 2 reduced [2Fe-2S]-[ferredoxin] + 2 H(+) [RHEA:24825]
  Cofactors: [4Fe-4S] cluster
  Function: Catalyzes the conversion of 1-hydroxy-2-methyl-2-(E)-butenyl 4-diphosphate (HMBPP) into a mixture of isopentenyl diphosphate (IPP) and dimethylallyl diphosphate (DMAPP). Acts in the terminal step of the DOXP/MEP pathway for isoprenoid precursor biosynthesis.
  Evidence for the pathway: by sequence model

Sub-pathway: dimethylallyl diphosphate from isopentenyl diphosphate
Step 1 of 1: Isopentenyl-diphosphate Delta-isomerase, gene idi (BWG_2614), UniProt C5A0G1, EC 5.3.3.2
  isopentenyl diphosphate = dimethylallyl diphosphate [RHEA:23284]
  Cofactors: Mg(2+), Mn(2+)
  Location: Cytoplasm
  Function: Catalyzes the 1,3-allylic rearrangement of the homoallylic substrate isopentenyl (IPP) to its highly electrophilic allylic isomer, dimethylallyl diphosphate (DMAPP).
  Evidence for the pathway: by sequence model
